Type: protein
Organism: Homo sapiens

Curated causal relations that act on it:
1. CDK1 (Cyclin-dependent kinase 1) up-regulates [this protein] by phosphorylation at Ser552 (DLEVLTSsPTRNLNG).
  Evidence (PMID 24013421; Homo sapiens): Here, we report that cyclin-dependent kinase 1 (cdk1) phosphorylates the histone h2a deubiquitinase ubp-m at serine 552 (s552p), and, importantly, this phosphorylation is required for cell cycle progression.
2. PLK1 (Serine/threonine-protein kinase PLK1) up-regulates the activity of [this protein] by phosphorylation at Ser486 (SEYEAEMsLQGEVNI), Ser330 (ILKAFGNsTEKLDEE), Ser386 (HESFLDLsLPVLDDQ).
  Evidence (PMID 26323689; in vitro; done): Plk1 phosphorylates and activates [this protein]. In vitro phosphorylation of [this protein] with single (S330A, S386A, or S486A) or collective 3A (S330A/S386A/S486A) mutation showed that Plk1 phosphorylated [this protein] at all three sites (Fig. S2 D).
  Evidence (PMID 26323689; Homo sapiens): In this study, we show that ubiquitin-specific peptidase 16 ([this protein]) is a novel substrate for Plk1, and sequential phosphorylation by CDK1 and Plk1 activates [this protein], which, in turn, deubiquitinates Plk1 and promotes the recruitment of Plk1 to, and its retention on, the kinetochores for proper chromosome alignment. In vitro phosphorylation of [this protein] with single (S330A, S386A, or S486A) or collective 3A (S330A/S386A/S486A) mutation showed that Plk1 phosphorylated [this protein] at all three sites (Fig.
3. TTK (Dual specificity protein kinase TTK) destabilizes [this protein] by phosphorylation at Thr554 (EVLTSSPtRNLNGAY), Ser415 (VEDEDQDsEEEKDND).
  Evidence (PMID 28380042; Homo sapiens, HEK-293T cell): [this protein] is a TTK phosphorylation substrate.

Regulated entity: USP16
Identifier: Q9Y5T5
Protein name: Ubiquitin carboxyl-terminal hydrolase 16